Reaction: Diacylglycerol + UDP-6-sulfoquinovose <-> UDP + Sulfoquinovosyldiacylglycerol (SABIO-RK)